Organism: Escherichia coli K-12 MG1655
EC: 2.6.1.85
General function: Involved in biosynthetic process
Specific function: Catalyzes the biosynthesis of 4-amino-4-deoxychorismate (ADC) from chorismate and glutamine

## Reactions
Chorismate + L-Glutamine => L-Glutamic acid + 4-amino-4-deoxychorismate + L-Glutamate + 4-Amino-4-deoxychorismate

## Metabolites
4-Amino-4-deoxychorismate; Ammonium; Chorismate; L-Glutamate; L-Glutamine; Water

## Gene Ontology
Function: carbon-carbon lyase activity; catalytic activity; lyase activity; oxo-acid-lyase activity
Process: biosynthetic process; cellular aromatic compound metabolic process; cellular metabolic process; folic acid and derivative biosynthetic process; folic acid and derivative metabolic process; metabolic process

## References
PMID 9278503, PMID 6330050, PMID 7896119, PMID 16738553, PMID 9097040, PMID 11841211, PMID 7592344, PMID 2251281

Protein: Para-aminobenzoate synthase component 1 (pabB, b1812, UniProt P05041); also called ADC synthase, Para-aminobenzoate synthase component I